S100b (MGI:MGI:98217)
GO-CAM causal activity model. Organism: Mus musculus.

Annotated activities:
- S100b acts causally upstream of or within memory [mutant phenotype: PMID 11891290]
- S100b acts causally upstream of or within regulation of neuronal synaptic plasticity [mutant phenotype: PMID 11891290]
Other statements:
- S100b (located in cytoplasm) [direct assay: PMID 24582971]
- S100b (located in neuronal cell body) [direct assay: PMID 15248193]
- S100b (located in nucleus (part of brain subventricular zone; part of CNS neuron (sensu Vertebrata))) [direct assay: PMID 15782413]